Glycosyltransferase 10
Organism: Homo sapiens
Source: UniProt family, family

Members (8):
- FUT10, FUT11, FUT3, FUT4, FUT5, FUT6, FUT7, FUT9